# TJP2
Organism: Homo sapiens
Protein name: Tight junction protein 2

Receptors in cell-cell communication lists:
- CLDN1 (Claudin-1): listed by Cellinker (via LIANA)
- CLDN2 (Claudin-2): listed by Cellinker (via LIANA)
- CLDN3 (Claudin-3): listed by Cellinker (via LIANA)
- CLDN4 (Claudin-4): listed by Cellinker (via LIANA)
- CLDN5 (Claudin-5): listed by Cellinker (via LIANA)
- CLDN6 (Claudin-6): listed by Cellinker (via LIANA)
- CLDN7 (Claudin-7): listed by Cellinker (via LIANA)
- CLDN8 (Claudin-8): listed by Cellinker (via LIANA)